RPS17L: innate immunity interactions
Curated in InnateDB. Organism: Homo sapiens.

RNF2 interacts with RPS17L (physical association). anti bait coimmunoprecipitation, epithelial cell, prostate gland, PMID 24457600; affinity chromatography technology, PMID 24457600